# C1b-C2b:*-*:C1b+C2b-C1b+C2b; C2b-C1b:*-*:C2b+C4a-C2b+C4a
KEGG reaction class RC02102 (atom-type changes at the reaction centre, the different atoms and the matched atoms)

Substrate-product pairs:
  Traumatin / 12-Oxo-9(Z)-dodecenoic acid

Reactions:
  12-Oxo-9(Z)-dodecenoic acid <=> Traumatin (R07872)

Pathways:
  alpha-Linolenic acid metabolism (rn00592)
  Biosynthesis of secondary metabolites (rn01110)
